# alcohol-forming fatty acyl-CoA reductase
KEGG ortholog K13356
Symbol: FAR
EC: 1.2.1.84

Reactions catalysed:
Long-chain acyl-CoA + 2 NADPH + 2 H+ <=> Long-chain alcohol + 2 NADP+ + CoA (R10104)

Pathways:
Cutin, suberine and wax biosynthesis (map00073)
Biosynthesis of secondary metabolites (map01110)
Peroxisome (map04146)
Longevity regulating pathway - worm (map04212)

Diseases:
Rhizomelic chondrodysplasia punctata (H00207)
Peroxisomal fatty acyl-CoA reductase 1 disorder (H02100)

Functional classification:
Enzymes > 1. Oxidoreductases > 1.2  Acting on the aldehyde or oxo group of donors > 1.2.1  With NAD+ or NADP+ as acceptor > 1.2.1.84  alcohol-forming fatty acyl-CoA reductase (NADPH)

Genes in model organisms:
Homo sapiens (human): FAR2, FAR1
Mus musculus (house mouse): Far2, Far1
Drosophila melanogaster (fruit fly): CG10096, CG10097, CG12268, Sgp, CG1441, wat, CG14893, CG17560, CG17562, FarO, CG30427, CG34342, CG4020, CG4770, CG5065, CG8306
Caenorhabditis elegans (nematode): fard-1
Arabidopsis thaliana (thale cress): MS2, FAR4, FAR5, FAR8, FAR6, CER4, FAR7, FAR1
Rattus norvegicus (rat): Far1, Far2
Danio rerio (zebrafish): si:dkey-97m3.1, far1
Oryza sativa japonica (Japanese rice): 107276319, 107278422, 4331746, 4335559, 4335562, 4346301, 4347887, 9267826

References:
Cheng JB and Russell DW. Mammalian wax biosynthesis. I. Identification of two fatty acyl-Coenzyme A reductases with different substrate specificities and tissue distributions. J Biol Chem 279:37789-97 (2004) doi:10.1074/jbc.M406225200
Metz JG et al. Purification of a jojoba embryo fatty acyl-coenzyme A reductase and expression of its cDNA in high erucic acid rapeseed. Plant Physiol 122:635-44 (2000) doi:10.1104/pp.122.3.635
